A biochemical reaction

[Equation]
N-Acetylornithine + H2O <=> Acetate + L-Ornithine

[Compounds]
* H2O (C00001, H2O)
* Acetate (C00033, C2H4O2)
* L-Ornithine (C00077, C5H12N2O2)
* N-Acetylornithine (C00437, C7H14N2O3)

[Substrate-product pairs]
* L-Ornithine / N-Acetylornithine (RC00064)
* Acetate / N-Acetylornithine (RC00300)

[Pathways]
* Arginine biosynthesis (map00220)
* Metabolic pathways (map01100)
* Biosynthesis of secondary metabolites (map01110)
* 2-Oxocarboxylic acid metabolism (map01210)
* Biosynthesis of amino acids (map01230)

[Modules]
* Ornithine biosynthesis, glutamate => ornithine (M00028)

The reaction described above: N2-acetyl-L-ornithine amidohydrolase
KEGG reaction R00669

[Enzymes]
* N-acyl-aliphatic-L-amino acid amidohydrolase (EC 3.5.1.14)
* acetylornithine deacetylase (EC 3.5.1.16)

[Orthologs]
* acetylornithine deacetylase (argE, K01438): Arabidopsis AT4G17830; E. coli argE
* aminoacylase (ACY1, K14677): human ABHD14A-ACY1, ACY1; Arabidopsis AT1G44180, AT1G44820, AQI

[Cross-references]
* RHEA: 15944
